Glycerol degradation via glycerol kinase pathway in Clostridium perfringens (strain 13 / Type A)

Class: Polyol metabolism

Sub-pathway: sn-glycerol 3-phosphate from glycerol
Step 1 of 1: Glycerol kinase, gene glpK (CPE2552), UniProt Q8XHD3, EC 2.7.1.30
  glycerol + ATP = sn-glycerol 3-phosphate + ADP + H(+) [RHEA:21644]
  Regulation: Activated by phosphorylation and inhibited by fructose 1,6-bisphosphate (FBP).
  Evidence for the pathway: by sequence model
